Caption: Core components of the Notch signaling pathway.Schematic of the Notch signaling pathway highlighting points of possible regulation during retinal regeneration. 1: Notch receptors are post-translationally modified by glycosylation and Furin-dependent S1 cleavage. 2: Notch receptors on the signal-receiving cell bind ligands on the signalsending cell. 3: Transendocytosis pulls the ligand-NECD complex into the signal-sending cell. 4: S2 site is available for metalloprotease-dependent cleavage. 5: γ-Secretase-dependent S3 cleavage releases NICD from the membrane. 6: NICD translocates into the nucleus of the signal-receiving cell and forms a complex with CSL transcription factor RBP-Jκ, MAML, and co-activators. 7: Notch binding of the chromatin ultimately induces expression changes of NICD target genes. Co-A: Co-activator protein; Co-R: co-repressor protein; CSL: (CBF1/RBP-Jκ, Su(H), LAG-1); MAML: Mastermind-like; NECD: Notch extracellular domain; NICD: Notch intracellular domain; S1: cleavage site 1; S2: cleavage site 2; S3: cleavage site 3.
Paper: Retinal regeneration requires dynamic Notch signaling. Leah J. Campbell, et al. Neural Regen Res. 2022 Jun;17(6):1199-1209. PMC8643038, F2
Pathway figure: Retinal regeneration requires dynamic Notch signaling
